Reaction: H+ + NADPH + O2 + 2-Methoxycinnamate <-> H2O + NADP+ + 2-Methoxy-4-hydroxycinnamate (SABIO-RK)

Arabidopsis thaliana: trans-cinnamate 4-monooxygenase (EC 1.14.14.91), CYP73A5 (P92994). Source: Non-natural cinnamic acid derivatives as substrates of cinnamate 4-hydroxylase (PMID 17141284).
  2-Methoxycinnamate + H+ + O2 + NADPH => 2-Methoxy-4-hydroxycinnamate + H2O + NADP+; rate law Michaelis-Menten; recombinant; 30 °C; Km(2-Methoxycinnamate) 1.84e-05 ± 1.4e-06 M, kcat/Km(2-Methoxycinnamate) 5.667e+04 M^-1 s^-1, kcat 1.035 ± 0.57 s^-1, concentration(NADPH) 0.001 M, concentration(2-Methoxycinnamate) 5e-07 to 4e-05 M